Reaction: H+ + thio-NADPH + Desmyoinositol mycothione <-> thio-NADP+ + 2 Desmyoinositol mycothiol (SABIO-RK)
MetaNetX Reaction: MNXR172478

Mycobacterium tuberculosis: mycothione reductase (EC 1.8.1.15), mtr (P9WHH3). Source: Expression, purification, and characterization of Mycobacterium tuberculosis mycothione reductase (PMID 10512639).
  H+ + Desmyoinositol mycothione + thio-NADPH => Desmyoinositol mycothiol + thio-NADP+; cofactor FAD; rate law Michaelis-Menten; recombinant; pH 7.6; Km(thio-NADPH) 9e-07 ± 1e-07 M, concentration(Desmyoinositol mycothione) 0.0008 M